Aerobic respiration control protein ArcA (arcA, b4401, UniProt P0A9Q1)

Organism: Escherichia coli K-12 MG1655
General function: transcription, DNA-templated
Specific function: Member of the two-component regulatory system ArcB/ArcA. Represses a wide variety of aerobic enzymes under anaerobic conditions. Controls the resistance of E.coli to dyes; required for expression of the alkaline phosphatase and sex factor F genes; It also may be involved in the osmoregulation of envelope proteins. When activated by ArcB, it negatively regulates the expression of genes of aerobic function. Activates the transcription of the plfB operon by binding to its promoter.

Gene Ontology
Function: cytoplasm; DNA binding; identical protein binding; negative regulation of transcription, DNA-templated; phosphorelay response regulator activity; phosphorelay signal transduction system; positive regulation of transcription, DNA-templated; regulation of transcription, DNA-templated; sequence-specific DNA binding transcription factor activity; transcription, DNA-templated